Impaired axonial transport leads to Sensory axonal peripheral neuropathy
Key event relationship 1835, AOP-Wiki
Upstream event: Impaired axonial transport
Downstream event: Sensory axonal peripheral neuropathy

Part of:
- Microtubule interacting drugs lead to peripheral neuropathy (AOP 279)
- Neuron defect induced early behavioral change (AOP 471)

Biological plausibility:
Defects in axonal transport are often suggested as a cause for peripheral neuropathies as the length-dependent, distal neurologic deficits observed in patients treated with taxol or other MSAs indicate an axonal loss comparable to dying-back neuropathies which are often linked to axonal transport defects. [1]
Mutations linked to axonal transport are known to cause Charcot-Marie-Tooth disease (peripheral neuropathy). A mutation in the gene coding for the motor protein kinesin 1B (KIF1B) was found in a CMT2A family. The transport of synaptic vesicles is mediated by KIF1B. [2]
Generated KIF1A mutant mice exhibited motor and sensory disturbances and transport of synaptic vesicle precursors was shown to be decreased in axons. [3]

Empirical evidence:
- Mutated KIF1B was shown to lose motor activity and did not move towards the plus end of microtubules. [2] A loss of function in motor proteins leads to disruption of transport along microtubules and therefore also of axonal transport. As this mutation of KIF1B was shown to be linked to CMT2A [2], a peripheral neuropathy, a direct link between axonal transport defects and peripheral neuropathy can be created.
- Transport of the synaptic vesicle precursor synaptotagmin was shown to be decreased in mice with a knockout of the KIF1A motor protein. These mice also exhibited axonal degeneration and showed motor and sensory disturbances. [3]
- Neuropathy was induced in cats by administration of acrylamide. Cats exhibited neuropathic symptoms like foot drop and also axonal degeneration was documented. Axonal transport was proven to be disturbed in acrylamide-neuropathic cats. [4]
- Several mutations in the neurofilament light (NFL) gene have been shown to cause Charcot-Marie-Tooth disease, a peripheral neuropathy. Neuronal cultures of NFL mutants exhibited reduced axonal transport. Furthermore, mutant NFL protein overexpression lead to degeneration of neurites. This observation points to a potential mechanism of neuropathy development in CMT patients with NFL mutations. [5]

Uncertainties and inconsistencies:
The KIF1B mutation, which was identified in a CMT2A family and proven to disturb axonal transport, was only found in this family and has never been confirmed. [2, 6]
KIF1A knockout mice were born alive but died within 24h after birth. All measurements of sensory and motor function, axonal degeneration and axonal transport were performed within these 24h. [3]
Neuropathy was induced in cats by administration of either acrylamide or triorthocresyl phosphate (TOCP). Neuropathic symptoms like axonal degeneration were detected in both acrylamide- as well as TOCP-induced neuropathic cats but axonal transport of proteins was shown to be disturbed only in acrylamide-induced neuropathic cats. [4]
Furthermore, only limited human in vivo evidence is available for KE1 and its relationship to the AO.

References:
1. Rowinsky , E.K. and R.C. Donehower Paclitaxel (Taxol). New England Journal of Medicine, 1995. 332(15): p. 1004-1014.
2. Zhao, C., et al., Charcot-Marie-Tooth disease type 2A caused by mutation in a microtubule motor KIF1Bbeta. Cell, 2001. 105(5): p. 587-97.
3. Yonekawa, Y., et al., Defect in Synaptic Vesicle Precursor Transport and Neuronal Cell Death in KIF1A Motor Protein–deficient Mice. The Journal of Cell Biology, 1998. 141(2): p. 431-441.
4. Pleasure, D.E., K.C. Mishler, and W.K. Engel, Axonal Transport of Proteins in Experimental Neuropathies. Science, 1969. 166(3904): p. 524-525.
5. Pérez-Ollé, R., et al., Mutations in the neurofilament light gene linked to Charcot-Marie-Tooth disease cause defects in transport. Journal of Neurochemistry, 2005. 93(4): p. 861-874.
6. Pareyson, D., et al., Mitochondrial dynamics and inherited peripheral nerve diseases. Neuroscience Letters, 2015. 596(Supplement C): p. 66-77.